EC 4.2.1.73: protoaphin-aglucone dehydratase (cyclizing)

Reaction catalysed:
- protoaphin aglucone = xanthoaphin + H2O
Comments:
- The product is converted non-enzymically to erythroaphin, an aphid pigment.
Class: Lyases (EC 4.-.-.-) > Carbon-oxygen lyases (EC 4.2.-.-) > Hydro-lyases (EC 4.2.1.-)
Rhea reactions: protoaphin aglucone = xanthoaphin + H2O (RHEA:23876)
